Rtl1 (MGI:MGI:2656842)
Organism: Mus musculus
Type: Gene Ontology causal activity model

Annotated activities:
- Rtl1 acts causally upstream of or within skeletal muscle satellite cell proliferation [mutant phenotype: PMID 32878913]
- Rtl1 has no recorded molecular function [no data found: GO_REF:0000015]
- Rtl1 acts causally upstream of or within angiogenesis (occurs in capillary) [mutant phenotype: PMID 28111885]
- Rtl1 acts causally upstream of or within embryonic placenta development [mutant phenotype: PMID 28111885]
- Rtl1 acts causally upstream of or within labyrinthine layer development [mutant phenotype: PMID 26138477]
- Rtl1 acts causally upstream of or within skeletal muscle tissue development [mutant phenotype: PMID 32878913]
Other statements:
- Rtl1 (located in Z disc) [direct assay: PMID 32878913]